# PIH1 domain-containing protein 2
KEGG ortholog K25427
Symbol: PIH1D2

Functional classification
- KEGG Orthology (KO) > Brite Hierarchies > Protein families: signaling and cellular processes > Cilium and associated proteins
- KEGG Orthology (KO) > Brite Hierarchies > Protein families: signaling and cellular processes > Cytoskeleton proteins
- Cilium and associated proteins > Motile cilia and associated proteins > Dynein assembly factors
- Cytoskeleton proteins > Eukaryotic cytoskeleton proteins > Microtubules > Tubulin-binding proteins > Dyneins > Dynein-related proteins

Genes in model organisms
- Homo sapiens (human): PIH1D2
- Mus musculus (house mouse): Pih1d2
- Rattus norvegicus (rat): Pih1d2
- Danio rerio (zebrafish): pih1d2

References
- Yamaguchi H et al. Systematic studies of all PIH proteins in zebrafish reveal their distinct roles in axonemal dynein assembly. Elife 7:e36979 (2018) PMID:29741156
